Automatic matches of the figure's words to Homo sapiens gene names (unchecked): TNF, FAS, BAX

Caption: Apoptosis primarily occurs through two pathways: the intrinsic (mitochondrial) pathway and the extrinsic (death receptor-mediated) pathway. In the context of diabetic bone regeneration, both pathways in OBs are modulated by ROS [124]. Endoplasmic reticulum stress and mitochondrial dysfunction in the intrinsic apoptotic pathway contribute to the inhibition of osteogenesis [125]. The oxidation of cardiolipin activates Bax/Bak channels on the OMM, increasing membrane permeability and promoting the release of cytochrome c and AIF [126]. The extrinsic pathway is mediated by transmembrane death receptors, including Fas, TRAILR1/2, and TNFR1, whose activation initiates a cascade of signaling events that lead to programmed cell death [127]. The PI3K/Akt pathway is also involved in regulating cells, influencing processes such as cell migration, proliferation, differentiation, and apoptosis [128]
Paper: Impact of reactive oxygen species on bone regeneration in diabetes: Mechanisms and therapeutic strategies. Keyue Tian, et al. Redox Biol. 2025 Dec;88(NA). PMC12685558, F4
Pathway figure: Apoptosis primarily occurs through two pathways: the intrinsic (mitochondrial) pathway and the extrinsic (death receptor-mediated) pathway
